NAD(+) biosynthesis in Thermococcus gammatolerans (strain DSM 15229 / JCM 11827 / EJ3)

Class: Cofactor biosynthesis

Sub-pathway: quinolinate from iminoaspartate
Step 1 of 1: Quinolinate synthase, gene nadA (TGAM_0621), UniProt C5A4G1, EC 2.5.1.72
  iminosuccinate + dihydroxyacetone phosphate => quinolinate + phosphate + 2 H2O + H(+) [RHEA:25888]
  Cofactors: [4Fe-4S] cluster
  Location: Cytoplasm
  Function: Catalyzes the condensation of iminoaspartate with dihydroxyacetone phosphate to form quinolinate.
  Evidence for the pathway: by sequence model
